glycogen degradation II (PWY-5941)

Organism: Pseudomonas aeruginosa PAO1
Source: PAMDB

Proteins
Glycogen phosphorylase (glgP, PA2144)

Metabolites
alpha-D-glucose+6-phosphate; phosphate; alpha-D-glucose+1-phosphate; H2O; beta-D-glucose